Relations of Homo sapiens SLIT1 in Comparative Toxicogenomics Database, through Pathway Commons
Gene-to-gene relations here were derived automatically, often by joining two papers through a shared chemical. They need not mean that one gene acts on the other.

SLIT1 has its expression controlled by NOG [PMID 27188386].
SLIT1 is affected by 17beta-estradiol [PMID 21185374]; 2,2',4,4'-Tetrabromodiphenyl ether [PMID 31326446]; 3,3',5,5'-tetrabromobisphenol A [PMID 31326446]; Aflatoxin B2 alpha [PMID 30157460]; N(alpha)-methyl-L-tryptophan [PMID 31054353]; Tetrachlorobisphenol A [PMID 31326446]; acrylamide [PMID 32763439]; aflatoxin B1 [PMID 30157460]; all-trans-retinoic acid [PMID 17045167, 23724009]; amphotericin B [PMID 20849824]; belinostat [PMID 26272509, 27188386]; benzo[a]pyrene [PMID 27901495]; cisplatin [PMID 20849824]; coumarin [PMID 35688186]; cyclophosphamide [PMID 20849824]; decabromodiphenyl ether [PMID 31326446]; dorsomorphin [PMID 27188386]; entinostat [PMID 26272509, 27188386]; lead(0) [PMID 28903495]; methylmercury chloride [PMID 34089799]; panobinostat [PMID 26272509, 27188386]; progesterone [PMID 18037150]; sodium arsenite [PMID 28589171]; tebuconazole [PMID 30458266]; trichostatin A [PMID 24935251, 26272509, 27188386].
SLIT1 is affected by valproic acid [PMID 23179753, 24383497, 24935251, 25979313, 26272509, 27188386 and 1 more]; vorinostat [PMID 26272509, 27188386].